cis-3-(3-Carboxyethenyl)-3,5-cyclohexadiene-1,2-diol (cpd09253) in ModelSEED biochemistry

formula C9H9O4, charge -1, mass 181.0; SMILES O=C([O-])/C=C/C1=CC=C[C@H](O)[C@@H]1O; InChIKey AEUBLTTWYCDTGM-HXOXMVQHSA-M

Synonyms: (2E)-3-(5,6-dihydroxycyclohexa-1,3-dien-1-yl)prop-2-enoate; (2E)-3-[(5R,6S)-5,6-dihydroxycyclohexa-1,3-dien-1-yl]prop-2-enoate; (2E)-3-(cis-5,6-Dihydroxycyclohexa-1,3-dien-1-yl)prop-2-enoate; (2E)-3-(cis-5,6-dihydroxycyclohexa-1,3-dien-1-yl)acrylate; (2E)-3-(cis-5,6-dihydroxycyclohexa-1,3-dien-1-yl)prop-2-enoate; (2E)-3-[(5S,6R)-5,6-dihydroxycyclohexa-1,3-dienyl]acrylate; (E)-3-(cis-5,6-dihydroxycyclohexa-1,3-dien-1-yl)prop-2-enoate; (E)-3-[(5S,6R)-5,6-dihydroxycyclohexa-1,3-dienyl]acrylate anion

KEGG C12622; MetaCyc CPD-13034; ChEBI 61451; BiGG cenchddd

Formed in:
- NADH + O2 + H+ + (E)-Cinnamate => NAD + cis-3-(3-Carboxyethenyl)-3,5-cyclohexadiene-1,2-diol (rxn04598, EC 1.14.12.19)
Consumed in:
- NAD + cis-3-(3-Carboxyethenyl)-3,5-cyclohexadiene-1,2-diol => NADH + H+ + 2,3-dihydroxicinnamic acid (rxn04600, EC 1.3.1.87)
- NAD + cis-3-(3-Carboxyethenyl)-3,5-cyclohexadiene-1,2-diol <=> NADH + H+ + 2,3-dihydroxicinnamic acid (rxn30009)